LPAR1 (lysophosphatidic acid receptor 1)
Signalling relations curated in SPIKE. Organism: Homo sapiens.

- Member of: Rhodopsin-alpha (family)